# 2,5-diaminohexanoate:NADP+ oxidoreductase (deaminating)
KEGG reaction R04688

## Equation
(2R,5S)-2,5-Diaminohexanoate + H2O + NADP+ <=> 2-Amino-5-oxohexanoate + Ammonia + NADPH + H+

## Compounds
  H2O (C00001, H2O)
  NADPH (C00005, C21H30N7O17P3)
  NADP+ (C00006, C21H29N7O17P3)
  Ammonia (C00014, NH3)
  H+ (C00080, H)
  (2R,5S)-2,5-Diaminohexanoate (C05161, C6H14N2O2)
  2-Amino-5-oxohexanoate (C05825, C6H11NO3)

## Substrate-product pairs
  NADPH / NADP+ (RC00001)
  (2R,5S)-2,5-Diaminohexanoate / 2-Amino-5-oxohexanoate (RC00249)

## Pathways
  Lysine degradation (map00310)
  D-Amino acid metabolism (map00470)
  Metabolic pathways (map01100)

## Enzymes
  2,4-diaminopentanoate dehydrogenase (EC 1.4.1.12)

## Orthologs
  2,4-diaminopentanoate dehydrogenase (ord, K21672)

## Comment
  NADH (see R04687)
